Hypothetical  representation of PI3K/AKT/PTEN signaling in pancreatic Beta-cells is shown, which  modulate NOXs-derived reactive oxygen species (ROS) generation
Certain Diet and Lifestyle May Contribute to Islet β-cells Protection in Type-2 Diabetes via the Modulation of Cellular PI3K/AKT Pathway. Yasuko Kitagishi, et al. Open Biochem J. 2014;8:74-82. PMC4231374, F1

Hypothetical representation of PI3K/AKT/PTEN signaling in pancreatic β-cells is shown, which modulate NOXs-derived reactive oxygen species (ROS) generation. The NOXs sense persistent hyperglycemia, DNA stress, hypoxia, and so on. Uncontrolled generation of ROS might then contribute to the various pathway signaling. Examples of molecules known to act on the regulatory pathway are shown. Arrowhead means stimulation whereas hammerhead represents inhibition. Note that some critical pathways have been omitted for clarity.

Candidate Homo sapiens genes, from OCR of the figure and alias matching: PTEN, TSC2, TSC1, MTOR, GSK3B, HIF1A, CTNNB1
